Phosphoglucomutase (pgm, b0688, UniProt P36938); also called PGM, Glucose phosphomutase

Organism: Escherichia coli K-12 MG1655
EC: 5.4.2.2
General function: Involved in intramolecular transferase activity, phosphotransferases
Specific function: This enzyme participates in both the breakdown and synthesis of glucose

Reactions
Glucose 1-phosphate <=> Glucose 6-phosphate (R00959; PMID 21988831)
alpha-D-Ribose 1-phosphate + Ribose-1-phosphate <=> D-Ribose-5-phosphate
Glucose 1-phosphate <=> α-D-glucose 6-phosphate

Metabolites
Alpha-D-glucose 6-phosphate; D-Ribose-5-phosphate; Glucose 1-phosphate; Glucose 6-phosphate; Ribose 1,5-bisphosphate; Ribose-1-phosphate

Gene Ontology
Function: binding; catalytic activity; cation binding; intramolecular transferase activity; intramolecular transferase activity, phosphotransferases; ion binding; isomerase activity; magnesium ion binding; metal ion binding; phosphoglucomutase activity
Process: carbohydrate metabolic process; metabolic process; primary metabolic process

References
PMID 9278503, PMID 16738553, PMID 14216423, PMID 8011018, PMID 8083177, PMID 8905232